Organism: Xenopus laevis
Source: iPTMnet
Note: the organism is that of the substrates

Substrates (phosphorylation sites) (2):
- cdk2.S (cyclin-dependent kinase 2 S homeolog): T160 (UniProt); PMID 8393783
- cdk1.S (cyclin-dependent kinase 1 S homeolog): T161 (UniProt); PMID 8344251

Enzyme: CAK
